Organism: Pseudomonas aeruginosa PAO1
Location: Cytoplasmic Membrane
General function: protein transport by the Tat complex, protein transport, protein secretion
Specific function: protein transmembrane transporter activity, protein transporter activity, protein transmembrane transporter activity

## Gene Ontology
Component: TAT protein transport complex; plasma membrane; integral component of membrane; TAT protein transport complex
Function: protein transmembrane transporter activity; protein transporter activity; protein transmembrane transporter activity
Process: protein transport by the Tat complex; protein transport; protein secretion

Protein: translocation protein TatA (tatA, PA5068); also called yigT; mttA